Simendan
Canis lupus familiaris, Comparative Toxicogenomics Database, MeSH D000077464

Effects on cell and tissue processes:
- Simendan results in decreased regulation of blood pressure, in Cardiovascular System (PMID 17982006, 7475041, 7943849)
- Simendan results in increased regulation of heart rate, in Heart (PMID 17982006, 7475041, 7943849)
- Simendan results in increased vasodilation, in Blood Vessels (PMID 7943849)
